Pathway: malonyl-CoA biosynthesis
Organism: Chlamydia trachomatis serovar A (strain ATCC VR-571B / DSM 19440 / HAR-13)

Class: Lipid metabolism

Sub-pathway: malonyl-CoA from acetyl-CoA
Step 1 of 1: Acetyl-coenzyme A carboxylase carboxyl transferase subunit alpha, gene accA (CTA_0287), UniProt Q3KM97, EC 2.1.3.15
  N(6)-carboxybiotinyl-L-lysyl-[protein] + acetyl-CoA = N(6)-biotinyl-L-lysyl-[protein] + malonyl-CoA [RHEA:54728]
  Location: Cytoplasm
  Evidence for the pathway: by sequence model
